MNXR206379: reaction in the MetaNetX namespace

Reaction: R total 2 position (MNXM1563867) + lysophosphatidylcholine (MNXM1564021) = Phosphatidylcholine (MNXM1564056) + H2O (WATER)
Not balanced or not checked.
Compounds:
- R total 2 position (MNXM1563867; vmhM:Rtotal2), CO2*, charge -1, SMILES [*]C(=O)[O-]
- lysophosphatidylcholine (MNXM1564021; vmhM:lpchol_hs), C9H20NO7P*, charge 1, SMILES [*]C(=O)OC[C@@H](O)COP(=O)(O)OCC[N+](C)(C)C
- Phosphatidylcholine (MNXM1564056; vmhM:pchol_hs), C10H18NO8P*2, charge 0, SMILES [*]C(=O)OCC(COP(=O)([O-])OCC[N+](C)(C)C)OC([*])=O
- H2O (WATER; mnx:WATER), H2O, charge 0, SMILES [H]O[H]

The same reaction in each source database:
- VMH PLA2_2: Water + Phosphatidylcholine => h + R total 2 position + lysophosphatidylcholine
- VMH PLA2_2e: Water + Phosphatidylcholine => h + lysophosphatidylcholine + R total 2 position
